Betaine biosynthesis via choline pathway in Serratia proteamaculans (strain 568)

Class: Amine and polyamine biosynthesis

Regulator: HTH-type transcriptional regulator BetI, gene betI (Spro_1513), UniProt A8GBX7
  Function: Repressor involved in the biosynthesis of the osmoprotectant glycine betaine. It represses transcription of the choline transporter BetT and the genes of BetAB involved in the synthesis of glycine betaine (By similarity).

Sub-pathway: betaine aldehyde from choline (cytochrome c reductase route)
Step 1 of 1: Oxygen-dependent choline dehydrogenase, gene betA (Spro_1515), UniProt A8GBX9, EC 1.1.99.1, 1.2.1.8
  choline + A = betaine aldehyde + AH2 [RHEA:17433]
  betaine aldehyde + NAD(+) + H2O = glycine betaine + NADH + 2 H(+) [RHEA:15305]
  Cofactors: FAD
  Function: Involved in the biosynthesis of the osmoprotectant glycine betaine. Catalyzes the oxidation of choline to betaine aldehyde and betaine aldehyde to glycine betaine at the same rate.
  Evidence for the pathway: by sequence model

Sub-pathway: betaine from betaine aldehyde
Step 1 of 1: Betaine aldehyde dehydrogenase, gene betB (Spro_1514), UniProt A8GBX8, EC 1.2.1.8
  betaine aldehyde + NAD(+) + H2O => glycine betaine + NADH + 2 H(+) [RHEA:15305]
  Cofactors: K(+)
  Evidence for the pathway: by sequence model
